Curated chemical-gene interactions, Comparative Toxicogenomics Database
Organism: Mus musculus

The compound results in increased expression of protein:
- Abi1, Ca13, Ccnb1, Fosl1, Hells, Il1rl1, Jun, Mcm3, Nup54, Orm1, Orm2, Pik3r5, Prl2c3, Rad51ap1, Rif1, Slc2a1, Tfrc, Vegfa (PMID 20025956)

The compound results in increased expression of mRNA:
- Angpt2, Egr2, Fam78b, Gpr12, Lgi1, Megf10, Prkg2 (PMID 26436198)
- Fos (PMID 19716839)

The compound results in increased activity of protein:
- Mapk1, Mapk3 (PMID 19716839)

Interactions in context:
- U 0126 inhibits the reaction [the compound results in increased expression of FOS mRNA] (PMID 19716839)
- U 0126 inhibits the reaction [the compound results in increased activity of MAPK1 protein] (PMID 19716839)
- U 0126 inhibits the reaction [the compound results in increased activity of MAPK3 protein] (PMID 19716839)
- the compound results in increased phosphorylation of and results in increased activity of MAPK7 protein (PMID 19716839)

Effects on cell and tissue processes:
- the compound results in increased positive regulation of cell death, in Neural Stem Cells, Cell Line, Tumor (PMID 26436198)

Compound: palytoxin (MeSH C010272)
